# glycerol-3-phosphate dehydrogenase
KEGG ortholog K00111
Symbol: glpA, glpD
EC: 1.1.5.3

[Reactions catalysed]
* sn-Glycerol 3-phosphate + FAD <=> Glycerone phosphate + FADH2 (R00848)

[Pathways]
* Glycerophospholipid metabolism (map00564)
* Metabolic pathways (map01100)
* Biosynthesis of secondary metabolites (map01110)

[Diseases]
* Type 2 diabetes mellitus (H00409)

[Functional classification]
* Enzymes > 1. Oxidoreductases > 1.1  Acting on the CH-OH group of donors > 1.1.5  With a quinone or similar compound as acceptor > 1.1.5.3  glycerol-3-phosphate dehydrogenase

[Genes in model organisms]
* Homo sapiens (human): GPD2
* Mus musculus (house mouse): Gpd2
* Drosophila melanogaster (fruit fly): Gpo2, Gpo3, Gpo1
* Caenorhabditis elegans (nematode): gpdh-3
* Saccharomyces cerevisiae (budding yeast): GUT2
* Arabidopsis thaliana (thale cress): SDP6
* Escherichia coli K-12 MG1655: glpA, glpD
* Bacillus subtilis subsp. subtilis 168: glpD
* Rattus norvegicus (rat): Gpd2
* Danio rerio (zebrafish): gpd2
* Schizosaccharomyces pombe (fission yeast): gut2
* Oryza sativa japonica (Japanese rice): 4335210
* Mycobacterium tuberculosis H37Rv: glpD1, glpD2
* Pseudomonas aeruginosa PAO1: PA1489, PA3025, glpD
* Synechocystis sp. PCC 6803: glpD

[Cross-references]
* COG: COG0578
* GO: 0004368

[References]
* Shen W et al. Identification of a mitochondrial glycerol-3-phosphate dehydrogenase from Arabidopsis thaliana: evidence for a mitochondrial glycerol-3-phosphate shuttle in plants. FEBS Lett 536:92-6 (2003) doi:10.1016/S0014-5793(03)00033-4
* Larsson C et al. The importance of the glycerol 3-phosphate shuttle during aerobic growth of Saccharomyces cerevisiae. PMID:9559543
* Cole ST et al. Nucleotide sequence and gene-polypeptide relationships of the glpABC operon encoding the anaerobic sn-glycerol-3-phosphate dehydrogenase of Escherichia coli  K-12. J Bacteriol 170:2448-56 (1988) PMID:3286606
